Organism: Mus musculus

Receptors in cell-cell communication lists:
- Tlr4 (Toll-like receptor 4): listed by ConnectomeDB2025; PMID 28844702

Ligand: Fcna